Pathway figure: Mutations Affecting Genes in the Proximal T-Cell Receptor Signaling Pathway in Peripheral T-Cell Lymphoma
Paper: Mutations Affecting Genes in the Proximal T-Cell Receptor Signaling Pathway in Peripheral T-Cell Lymphoma. Xiaoqian Liu, et al. Cancers (Basel). 2022 Aug;14(15):3716. PMC9367541, F2
Automatic matches of the figure's words to Homo sapiens gene names (unchecked): CD28, GRB2, ITK, LCK

Caption: Signaling motifs in the cytoplasmic tail of the human CD28 and its binding partners. The human CD28 possesses a 41 amino acid-long cytoplasmic tail that includes three potential protein-protein interaction motifs (highlighted in red). The phospho-Tyr173 within the YMNM motif serves as a docking site for the SH2-containing proteins, p85, GRB2 and GADS. The PRRP motif can interact with the SH3 domain of ITK and LCK. The PYAP motif can interact with the SH3 domain of GRB2, GADS, and LCK.
